Organism: Limosilactobacillus reuteri subsp. reuteri (strain JCM 1112) (Lactobacillus reuteri)

Sub-pathway: D-alanine from L-alanine
Step 1 of 1: Alanine racemase, gene alr (LAR_0245), UniProt B2G5M9, EC 5.1.1.1
  L-alanine = D-alanine [RHEA:20249]
  Cofactors: pyridoxal 5'-phosphate
  Evidence for the pathway: by sequence model

Pathway: D-alanine biosynthesis (amino-acid biosynthesis) in Limosilactobacillus reuteri subsp. reuteri (strain JCM 1112) (Lactobacillus reuteri).
